Equation: 3-phenylpyruvate + S-adenosyl-L-methionine = (3S)-2-oxo-3-phenylbutanoate + S-adenosyl-L-homocysteine + H(+)
Participants:
- 3-phenylpyruvate [keto-phenylpyruvate]: CHEBI:18005; formula C9H7O3, charge -1; SMILES O=C([O-])C(=O)Cc1ccccc1
- S-adenosyl-L-methionine [S-adenosyl-L-methionine zwitterion]: CHEBI:59789; formula C15H23N6O5S, charge 1; SMILES C[S+](CC[C@H]([NH3+])C(=O)[O-])C[C@H]1O[C@@H](n2cnc3c(N)ncnc32)[C@H](O)[C@@H]1O
- (3S)-2-oxo-3-phenylbutanoate [(3S)-3-methyl-2-oxo-3-phenylpropanoate]: CHEBI:74119; formula C10H9O3, charge -1; SMILES C[C@H](C(=O)C(=O)[O-])c1ccccc1
- S-adenosyl-L-homocysteine [S-adenosyl-L-homocysteine zwitterion]: CHEBI:57856; formula C14H20N6O5S, charge 0; SMILES Nc1ncnc2c1ncn2[C@@H]1O[C@H](CSCC[C@H]([NH3+])C(=O)[O-])[C@@H](O)[C@H]1O
- H(+) [hydron]: CHEBI:15378; formula H, charge 1; SMILES [H+]
Reaction SMILES (left to right): O=C([O-])C(=O)CC1=CC=CC=C1.C[S+](CC[C@H]([NH3+])C(=O)[O-])C[C@H]1O[C@@H](N2C=NC3=C2N=CN=C3N)[C@H](O)[C@@H]1O>>C[C@H](C(=O)C(=O)[O-])C1=CC=CC=C1.NC1=NC=NC2=C1N=CN2[C@@H]1O[C@H](CSCC[C@H]([NH3+])C(=O)[O-])[C@@H](O)[C@H]1O.[H+]
Status: approved, chemically balanced.

Enzymes curated in Swiss-Prot (1 proteins, 1 organisms):
- Streptomyces hygroscopicus: mppJ (Q643C8; experimental; PMID:19731276)

Literature: PMID:10700397, PMID:18099, PMID:19731276

Enzyme classification: EC 2.1.1.281, phenylpyruvate C(3)-methyltransferase
Cross-references: MetaCyc RXN-14468; KEGG R10431
Rhea entry RHEA:36623.
